MNXR154697: Acetyl-putrecine synthase

Reaction: N-Acetylputrescine + CoA = acetyl-CoA + putrescine
Not balanced or not checked.
Compounds:
- N-Acetylputrescine (MNXM1092578; biggM:aptrc)
- CoA (MNXM727276; chebi:57287), C21H32N7O16P3S, charge -4, SMILES CC(C)(COP(=O)([O-])OP(=O)([O-])OC[C@H]1O[C@@H](N2C=NC3=C2N=CN=C3N)[C@H](O)[C@@H]1OP(=O)([O-])[O-])[C@@H](O)C(=O)NCCC(=O)NCCS
- acetyl-CoA (MNXM1104266; chebi:57288), C23H34N7O17P3S, charge -4, SMILES CC(=O)SCCNC(=O)CCNC(=O)[C@H](O)C(C)(C)COP(=O)([O-])OP(=O)([O-])OC[C@H]1O[C@@H](N2C=NC3=C2N=CN=C3N)[C@H](O)[C@@H]1OP(=O)([O-])[O-]
- putrescine (MNXM118; chebi:326268), C4H14N2, charge 2, SMILES [NH3+]CCCC[NH3+]

The same reaction in each source database:
- BiGG APTRS (Acetyl-putrecine synthase): Coenzyme A + H+ + N-Acetylputrescine = Acetyl-CoA + Putrescine
